Glycolysis / Gluconeogenesis in Escherichia coli W
Subsystem of iEC1364_W, a genome-scale metabolic model of Escherichia coli W. It holds 23 reactions and 34 genes.
The model file names no subsystems; reactions are grouped by the subsystem or pathway that their identifiers have in BiGG, VMH, KEGG or MetaCyc, so a group may be only a fragment of its pathway.

1. Enolase (ENO), EC 4.2.1.11
   D-Glycerate 2-phosphate ⇌ H2O + Phosphoenolpyruvate  (cytosol)
   Genes: eno

2. Pyruvate kinase (PYK), EC 2.7.1.40
   ADP + H+ + Phosphoenolpyruvate → ATP + Pyruvate  (cytosol)
   Genes: pykA or pykF

3. Pyruvate dehydrogenase (PDH), EC 1.8.1.4, 1.2.1.51, 1.2.4.1, 2.3.1.12
   CoA + NAD+ + Pyruvate → Acetyl-CoA + CO2 + NADH  (cytosol)
   Genes: aceE and aceF and lpd

4. Phosphoenolpyruvate synthase (PPS), EC 2.7.9.2
   ATP + H2O + Pyruvate → AMP + 2 H+ + Phosphoenolpyruvate + Phosphate  (cytosol)
   Genes: pps

5. Glucose-1-phosphatase (G1PPpp), EC 3.1.3.10
   D-Glucose 1-phosphate + H2O → D-Glucose + Phosphate  (periplasm)
   Genes: agp

6. Phosphoglycerate mutase (PGM), EC 5.4.2.1, 5.4.2.11, 5.4.2.12
   D-Glycerate 2-phosphate ⇌ 3-Phospho-D-glycerate  (cytosol)
   Genes: gpmM or ytjC or gpmA

7. Phosphoglycerate kinase (PGK), EC 2.7.2.3
   3-Phospho-D-glycerate + ATP ⇌ 3-Phospho-D-glyceroyl phosphate + ADP  (cytosol)
   Genes: pgk

8. Glyceraldehyde-3-phosphate dehydrogenase (GAPD), EC 1.2.1.12, 1.2.1.59
   Glyceraldehyde 3-phosphate + NAD+ + Phosphate ⇌ 3-Phospho-D-glyceroyl phosphate + H+ + NADH  (cytosol)
   Genes: gapA

9. 6-phospho-beta-glucosidase (6PHBG), EC 3.2.1.86
   H2O + Salicin 6-phosphate → 2-(Hydroxymethyl)phenol + D-Glucose 6-phosphate  (cytosol)
   Genes: bcgA

10. Glucose-6-phosphate phosphatase (G6PP), EC 3.1.3.9, 3.1.3.58
   D-Glucose 6-phosphate + H2O → D-Glucose + Phosphate  (cytosol)
   Genes: ybiV

11. Hexokinase (D-glucose:ATP) (HEX1), EC 2.7.1.1, 2.7.1.2
   ATP + D-Glucose → ADP + D-Glucose 6-phosphate + H+  (cytosol)
   Genes: glk

12. Glucose-6-phosphate isomerase (PGI), EC 5.3.1.9
   D-Glucose 6-phosphate ⇌ D-Fructose 6-phosphate  (cytosol)
   Genes: pgi

13. Fructose 6-phosphate aldolase (F6PA), EC 4.1.2
   D-Fructose 6-phosphate ⇌ Dihydroxyacetone + Glyceraldehyde 3-phosphate  (cytosol)
   Genes: fsaA or fsaB

14. Fructose-bisphosphate aldolase (FBA), EC 4.1.2.13
   D-Fructose 1,6-bisphosphate ⇌ Dihydroxyacetone phosphate + Glyceraldehyde 3-phosphate  (cytosol)
   Genes: fbaB or ydjI or fbaA

15. Triose-phosphate isomerase (TPI), EC 5.3.1.1
   Dihydroxyacetone phosphate ⇌ Glyceraldehyde 3-phosphate  (cytosol)
   Genes: tpiA

16. Phosphofructokinase (PFK), EC 2.7.1.11
   ATP + D-Fructose 6-phosphate → ADP + D-Fructose 1,6-bisphosphate + H+  (cytosol)
   Genes: pfkA or pfkB

17. Fructose-bisphosphatase (FBP), EC 3.1.3.11
   D-Fructose 1,6-bisphosphate + H2O → D-Fructose 6-phosphate + Phosphate  (cytosol)
   Genes: glpX or fbp or yggF

18. 1,4-alpha-glucan branching enzyme (glycogen -> bglycogen) (GLBRAN2), EC 2.4.1.18
   Glycogen → Branching glycogen  (cytosol)
   Genes: glgB

19. Glycogen phosphorylase (GLCP2), EC 2.4.1.1
   Branching glycogen + Phosphate → D-Glucose 1-phosphate  (cytosol)
   Genes: malP or glgP

20. Glucose-1-phosphate adenylyltransferase (GLGC), EC 2.7.7.27
   ATP + D-Glucose 1-phosphate + H+ → ADPglucose + Diphosphate  (cytosol)
   Genes: glgC

21. Glycogen synthase (ADPGlc) (GLCS1), EC 2.4.1.21
   ADPglucose → ADP + Glycogen + H+  (cytosol)
   Genes: glgA

22. Glycogen phosphorylase (GLCP)
   Glycogen + Phosphate → D-Glucose 1-phosphate  (cytosol)
   Genes: glgP or malP

23. Glycogen debranching enzyme (bglycogen -> glycogen) (GLDBRAN2), EC 2.4.1.18
   Branching glycogen → Glycogen  (cytosol)
   Genes: glgX